Reaction: ATP + L-Glutamate + Tetrahydrofolyl-[Glu](n) <-> ADP + Phosphate + Tetrahydrofolyl-[Glu](n) (SABIO-RK)